# 3,4-dihydroxyphthalate decarboxylase
KEGG ortholog K18256
Symbol: phtC
EC: 4.1.1.69

Reactions catalysed
3,4-Dihydroxyphthalate <=> 3,4-Dihydroxybenzoate + CO2 (R01634)

Pathways
Polycyclic aromatic hydrocarbon degradation (map00624)
Metabolic pathways (map01100)
Microbial metabolism in diverse environments (map01120)

Modules
Phthalate degradation, phthalate => protocatechuate (M00636)

Functional classification
Enzymes > 4. Lyases > 4.1  Carbon-carbon lyases > 4.1.1  Carboxy-lyases > 4.1.1.69  3,4-dihydroxyphthalate decarboxylase

Cross-references
GO: 0047556

References
Stingley RL et al. Molecular characterization of a phenanthrene degradation pathway in Mycobacterium vanbaalenii PYR-1. Biochem Biophys Res Commun 322:133-46 (2004) doi:10.1016/j.bbrc.2004.07.089
Pagnout C et al. Isolation and characterization of a gene cluster involved in PAH degradation in Mycobacterium sp. strain SNP11: expression in Mycobacterium smegmatis mc(2)155. Res Microbiol 158:175-86 (2007) doi:10.1016/j.resmic.2006.11.002
